binaphthalene biosynthetic gene cluster (FunBGCs FBGC00629)

Organism: Xylaria schweinitzii BCC 1337
Core enzymes: NR-PKS

Genes, in cluster order
- shwC (QLM00038.1; 497 aa, -): cytochrome P450 monooxygenase ShwC
- shwM2 (QLM00039.1; 423 aa, -): methyltransferase ShwM2
- shwM1 (QLM00040.1; 367 aa, +): methyltransferase ShwM1
- shwD (QLM00041.1; 186 aa, -): DUF1772 protein ShwD
- shwE (QLM00042.1; 136 aa, -): decarboxylase ShwE
- shwB (QLM00043.1; 311 aa, -): metallo-beta-lactamase-like thioesterase ShwB
- shwP (QLM00044.1; 1794 aa, +): polyketide synthase ShwP

References: PMID 32159919, doi:10.1002/cbic.201900742